2,3,5,6-tetrachlorophenate
Homo sapiens, Comparative Toxicogenomics Database, MeSH C039673

2,3,5,6-tetrachlorophenate results in decreased activity of protein:
- SULT1A1, SULT1A3, SULT1B1, SULT1E1 (PMID 39855580)

2,3,5,6-tetrachlorophenate affects the activity of protein:
- TP53 (PMID 35435491)

Interactions in context:
- CYP2E1 protein results in increased oxidation of 2,3,5,6-tetrachlorophenate (PMID 7747284)
